Organism: Homo sapiens
Source: miRTarBase
Content: experimentally tested microRNA to target interactions; genes are those of the organism named

Repressed targets with strong evidence (7):
- CDC73 (cell division cycle 73): Immunohistochemistry (IHC), Luciferase reporter assay, Microarray, qRT-PCR, Western blotting; PMID 33790645
- CREB1 (cAMP responsive element binding protein 1): Luciferase reporter assay, Western blotting, Immunofluorescence, qRT-PCR; PMID 32319530
- FOXA1 (forkhead box A1): Flow, Luciferase reporter assay, qRT-PCR, Western blot; PMID 26851540
- FOXA2 (forkhead box A2): Luciferase reporter assay, Western blotting, qRT-PCR (site GACGCAAGGGAGAAGAAAUCCAU//AAUCUUGACACGGUGAAAUCCAG); PMID 35589002
- LHX6 (LIM homeobox 6): Luciferase reporter assay, Western blotting, qRT-PCR (site GAAGUGCUGGCACUGAAAUCCAG); PMID 34729246
- NAPA (NSF attachment protein alpha): Immunofluorescence, Luciferase reporter assay, qRT-PCR, Western blotting; PMID 32319530
- SPARCL1 (SPARC like 1): Luciferase reporter assay, Western blotting, qRT-PCR, RNA pull down assay (site UUUGGAGAAACCAAAUCCAU); PMID 35549806

Weak evidence from HITS-CLIP, PMID 19536157 (3):
MPPE1 PYGO1 TOP2B

Weak evidence from HITS-CLIP, PMID 23313552 (7):
- ARL2BP (ARF like GTPase 2 binding protein)
- PCDHB11 (protocadherin beta 11)
- RFWD3 (ring finger and WD repeat domain 3)
- RPP25 (ribonuclease P/MRP subunit p25)
- SSR2 (signal sequence receptor subunit 2)
- THAP6 (THAP domain containing 6)
- TRPM7 (transient receptor potential cation channel subfamily M member 7)

Weak evidence from HITS-CLIP, PMID 23824327 (13):
EMP2 TTF2 S100A7A POFUT4 RGS5 RBMXL1 ATP5F1E IKZF2 ULK2 HM13 ACSBG1 SRCIN1 COL27A1

Weak evidence from HITS-CLIP, PMID 27418678 (4):
- ANO8 (anoctamin 8)
- TIMM22 (translocase of inner mitochondrial membrane 22)
- ZNF277 (zinc finger protein 277)
- ZNF502 (zinc finger protein 502)

Weak evidence from HITS-CLIP, PMID 28735896 (1):
POTED

Weak evidence from PAR-CLIP, HITS-CLIP, PMID 21572407 (3):
- USP48 (ubiquitin specific peptidase 48)
- TAOK1 (TAO kinase 1)
- POP7 (POP7 ribonuclease P/MRP subunit)

Weak evidence from PAR-CLIP, PMID 20371350 (5):
- AKR7A2 (aldo-keto reductase family 7 member A2)
- BCL7A (BAF chromatin remodeling complex subunit BCL7A)
- GOLGA4 (golgin A4)
- IMPG1 (interphotoreceptor matrix proteoglycan 1)
- MATCAP2 (microtubule associated tyrosine carboxypeptidase 2)

Weak evidence from PAR-CLIP, PMID 21572407 (3):
MESD, EPM2AIP1, MPRIP

Weak evidence from PAR-CLIP, PMID 22012620 (9):
HTR7, BRI3BP, KANK4, TXLNG, RORA, VPS4A, CLOCK, ADD2, P2RY1

Weak evidence from PAR-CLIP, PMID 22100165 (2):
- CLCN6 (Cl-/H+ antiporter 6)
- NDRG1 (N-myc downstream regulated 1)

Weak evidence from PAR-CLIP, PMID 23446348 (5):
- ATXN1 (ataxin 1)
- LRRC55 (leucine rich repeat containing 55)
- PRDX3 (peroxiredoxin 3)
- PER1 (period circadian regulator 1)
- H3C6 (H3 clustered histone 6)

Weak evidence from PAR-CLIP, PMID 23592263 (9):
- CALM2 (calmodulin 2)
- DNAJB9 (DnaJ heat shock protein family (Hsp40) member B9)
- STAU1 (staufen double-stranded RNA binding protein 1)
- TCIM (transcriptional and immune response regulator)
- TOMM20 (translocase of outer mitochondrial membrane 20)
- TPM4 (tropomyosin 4)
- UBN2 (ubinuclein 2)
- ZBTB35 (zinc finger and BTB domain containing 35)
- ZNF507 (zinc finger protein 507)

Weak evidence from PAR-CLIP, PMID 24398324 (1):
- CTC1 (CST telomere replication complex component 1)

Weak evidence from PAR-CLIP, PMID 26701625 (4):
- AGAP1 (ArfGAP with GTPase domain, ankyrin repeat and PH domain 1)
- AURKA (aurora kinase A)
- NPW (neuropeptide W)
- MAOB (monoamine oxidase B)

Weak evidence from PAR-CLIP, PMID 27292025 (4):
- CAPZA1 (capping actin protein of muscle Z-line subunit alpha 1)
- SLC10A3 (solute carrier family 10 member 3)
- TAPBP (TAP binding protein)
- ZBTB44 (zinc finger and BTB domain containing 44)

microRNA: hsa-miR-1290
